Candidate Homo sapiens genes, from OCR of the figure and alias matching: AGO2, MYD88, TAB2, DPT, FADD
Candidate Mus musculus genes, from OCR of the figure and alias matching: Ago2, Tol1, Myd88, cac, Tab2, Dpt, Fadd

Caption: Innate immune signaling in insect and mosquito systems. The innate immune system is heavily conserved across species and involves various signaling pathways induced in response to viral nucleic acids (RNAi) or detection of upstream antiviral effectors (JAK/STAT, Toll, IMD). (A) The RNA interference (RNAi) pathway functions to detect cytosolic dsRNA or DNA that is indicative of viral infection. (B) The JAK/STAT pathway, which is conserved between mosquito and human species, induces transcription of downstream antiviral effector genes. (C) The Toll pathway functions to respond to Gram-positive bacterial and fungal infection and is present in the form of TLR in mammals. (D) The IMD pathway is activated during Gram-negative bacterial infection and is similar to the TNF/NF-kB pathway. Adapted from “Blank Pathway (Linear)”, by BioRender.com (2021). Retrieved from https://app.biorender.com/biorender-templates [].
Paper: Host Factors That Control Mosquito-Borne Viral Infections in Humans and Their Vector. Chasity E. Trammell, et al. Viruses. 2021 May;13(5):748. PMC8145797, F1
Pathway figure: Host Factors That Control Mosquito-Borne Viral Infections in Humans and Their Vector
